EC 3.3.2.8: limonene-1,2-epoxide hydrolase

Reaction catalysed:
- limonene 1,2-epoxide + H2O = limonene-1,2-diol
Other names: limonene oxide hydrolase
Comments:
- Involved in the monoterpene degradation pathway of the actinomycete Rhodococcus erythropolis.
- The enzyme hydrolyzes several alicyclic and 1-methyl-substituted epoxides, such as 1-methylcyclohexene oxide, indene oxide and cyclohexene oxide.
- It differs from the previously described epoxide hydrolases (EC 3.3.2.4, EC 3.3.2.6, EC 3.3.2.7, EC 3.3.2.9 and EC 3.3.2.10) as it is not inhibited by 2-bromo-4'-nitroacetophenone, diethyl pyrocarbonate, 4-fluorochalcone oxide or 1,10-phenanthroline.
Class: Hydrolases (EC 3.-.-.-) > Acting on ether bonds (EC 3.3.-.-) > Ether hydrolases (EC 3.3.2.-)
Rhea reactions: limonene 1,2-epoxide + H2O = limonene-1,2-diol (RHEA:10700)
Pathways recorded on its proteins:
- Terpene metabolism; (4R)-limonene degradation; (1S,4R)-1-hydroxylimonen-2-one from (4R)-limonene (1)

Swiss-Prot proteins (1 in 1 organisms):
- Rhodococcus erythropolis (Arthrobacter picolinophilus): limA (Q9ZAG3)
